hsa-miR-4637
Mus musculus, miRTarBase

Content: experimentally tested microRNA to target interactions; genes are those of the organism named

Weak evidence from HITS-CLIP聽, PMID 24038734 (1):
- Synpo (synaptopodin)
